UBE4B: innate immunity interactions
Curated in InnateDB. Organism: Homo sapiens.

Cleavage reaction involving GZMB and UBE4B (protein cleavage; GZMB as enzyme, UBE4B as enzyme target). protease assay, epithelial cell, cervical cancer cell line, PMID 11802788
EGR1 interacts with UBE4B (physical association; UBE4B dna). chromatin immunoprecipitation assay, prostate cancer cell line, PMID 19032775